Organism: Mus musculus

Receptors in cell-cell communication lists:
- Dchs1 (Protocadherin-16): listed by Baccin 2020, Cain 2020, CellTalkDB, ConnectomeDB2025, LIANA mouse consensus, NicheNet v1, OmniPath ligrecextra, Skelly 2018; predicted; membrane ligand; curators' verdict: not expressed; PMID 27381226, 26116661, 21303848, 24056717, 28826487, 36797229
- Fzd1 (Frizzled-1): listed by NicheNet v1; predicted
- Ryk (Inactive tyrosine-protein kinase RYK): listed by NicheNet v1; predicted

Ligand: Fat4
Protein name: Protocadherin Fat 4